A mathematical model (Lyssavirus rabies; Homo sapiens; Canis lupus familiaris)

Compartments: Dog Population (size 1) ; Human Population (size 1) 

Species
- Susceptible dogs (S_d) [Dog Population]: symbol S_d; initial 3.5e+07
- Exposed dogs (E_d) [Dog Population]: symbol E_d; initial 200000; EFO:0000487
- Infectious dogs (I_d) [Dog Population]: symbol I_d; initial 100000
- Recovered dogs (R_d) [Dog Population]: symbol R_d; initial 200000; NCIT:C49498
- Susceptible humans (S_h) [Human Population]: symbol S_h; initial 1.29e+09
- Exposed humans (E_h) [Human Population]: symbol E_h; initial 250; EFO:0000487
- Infectious humans (I_h) [Human Population]: symbol I_h; initial 89
- Recovered humans (R_h) [Human Population]: symbol R_h; initial 200000; NCIT:C49498

Reactions
1. Birth of susceptible dogs: (nothing) => Susceptible dogs (S_d) [Dog Population]
   rate = compartment * Constant_flux__irreversible(A)
2. Loss of immunity in recovered dogs: Recovered dogs (R_d) [Dog Population] => Susceptible dogs (S_d) [Dog Population]
   rate = compartment * lambda * R_d
3. Exposed dogs that do not get infected: Exposed dogs (E_d) [Dog Population] => Susceptible dogs (S_d) [Dog Population]
   rate = compartment * Function_for_Reaction_3(sigma, gamma, E_d)
4. Exposure of virus to susceptible dogs: Susceptible dogs (S_d) [Dog Population] => Exposed dogs (E_d) [Dog Population]
   modifier: Infectious dogs (I_d) [Dog Population] (raises the rate)
   rate = compartment * Function_for_Reaction_4(beta, S_d, I_d)
5. Natural death of susceptible dogs: Susceptible dogs (S_d) [Dog Population] => (nothing)
   rate = compartment * m * S_d
6. Infection of exposed dogs: Exposed dogs (E_d) [Dog Population] => Infectious dogs (I_d) [Dog Population]
   rate = compartment * Function_for_Reaction_6(sigma, gamma, E_d)
7. Natural death of exposed dogs: Exposed dogs (E_d) [Dog Population] => (nothing)
   rate = compartment * m * E_d
8. Natural death of infected dogs: Infectious dogs (I_d) [Dog Population] => (nothing)
   rate = compartment * m * I_d
9. Vaccination of susceptible dogs: Susceptible dogs (S_d) [Dog Population] => Recovered dogs (R_d) [Dog Population]
   rate = compartment * k * S_d
   EFO:0004292
10. Vaccination of exposed dogs: Exposed dogs (E_d) [Dog Population] => Recovered dogs (R_d) [Dog Population]
   rate = compartment * k * E_d
   EFO:0004292
11. Disease related death of infected dogs: Infectious dogs (I_d) [Dog Population] => (nothing)
   rate = compartment * mu * I_d
12. Natural death of recovered dogs: Recovered dogs (R_d) [Dog Population] => (nothing)
   rate = compartment * m * R_d
13. Birth of susceptible humans: (nothing) => Susceptible humans (S_h) [Human Population]
   rate = Human_Population * Constant_flux__irreversible(B)
14. Loss of immunity in recovered humans: Recovered humans (R_h) [Human Population] => Susceptible humans (S_h) [Human Population]
   rate = Human_Population * lambda_h * R_h
15. Exposure humans that were not infected: Exposed humans (E_h) [Human Population] => Susceptible humans (S_h) [Human Population]
   rate = Human_Population * Function_for_Reaction_15(sigma_h, gamma_h, E_h)
16. Natural death of susceptible humans: Susceptible humans (S_h) [Human Population] => (nothing)
   rate = Human_Population * m_h * S_h
17. Exposure of virus to susceptible humans: Susceptible humans (S_h) [Human Population] => Exposed humans (E_h) [Human Population]
   modifier: Infectious dogs (I_d) [Dog Population] (raises the rate)
   rate = Function_for_Reaction_17(beta_dh, S_h, I_d)
18. Infection of exposed humans: Exposed humans (E_h) [Human Population] => Infectious humans (I_h) [Human Population]
   rate = Human_Population * Function_for_Reaction_18(sigma_h, gamma_h, E_h)
19. Natural death of exposed humans: Exposed humans (E_h) [Human Population] => (nothing)
   rate = Human_Population * m_h * E_h
20. Vaccination of exposed humans: Exposed humans (E_h) [Human Population] => Recovered humans (R_h) [Human Population]
   rate = Human_Population * k_h * E_h
   EFO:0004292
21. Natural death of infected humans: Infectious humans (I_h) [Human Population] => (nothing)
   rate = Human_Population * m_h * I_h
22. Disease related death of infected humans: Infectious humans (I_h) [Human Population] => (nothing)
   rate = Human_Population * mu_h * I_h
23. Natural death of recovered humans: Recovered humans (R_h) [Human Population] => (nothing)
   rate = Human_Population * m_h * R_h

Functions
- Constant_flux__irreversible(v) = v
- Function_for_Reaction_3(sigma, gamma, E_d) = sigma * (1 - gamma) * E_d
- Function_for_Reaction_4(beta, S_d, I_d) = beta * S_d * I_d
- Function_for_Reaction_6(sigma, gamma, E_d) = sigma * gamma * E_d
- Function_for_Reaction_15(sigma_h, gamma_h, E_h) = sigma_h * (1 - gamma_h) * E_h
- Function_for_Reaction_17(beta_dh, S_h, I_d) = beta_dh * S_h * I_d
- Function_for_Reaction_18(sigma_h, gamma_h, E_h) = sigma_h * gamma_h * E_h

Parameters
A = 3e+06; lambda = 1; gamma = 0.4; sigma = 6; m = 0.08; beta = 1.58e-07; k = 0.09; mu = 1; B = 1.54e+07; lambda_h = 1; gamma_h = 0.4; sigma_h = 6
m_h = 0.003; beta_dh = 2.29e-12; k_h = 0.54; mu_h = 1.34

This is Ruan2017 - Transmission dynamics and control of rabies in China (BioModels BIOMD0000000726).

Organism: Lyssavirus rabies; Homo sapiens; Canis lupus familiaris
Publication: PMID 28188732
Annotated as: NCIT:C28182